A biosynthetic gene cluster
Organism: Streptomyces viridochromogenes (NCBI taxon 1938)
Biosynthetic class: NRPS, Type I
Locus: HM756254.1
Annotation: completeness unknown, quality questionable.

Genes, in cluster order
AEG64672.1 (629 aa, - strand): ABC transporter-like protein. predicted role: transport
AEG64673.1 (588 aa, - strand): sodium/hydrogen exchanger
AEG64674.1 (316 aa, - strand): integral membrane protein
AEG64675.1 (605 aa, + strand): glycosyl hydrolase
AEG64676.1 (314 aa, + strand): cyclase
AEG64677.1 (526 aa, + strand): putative choline dehydrogenase
AEG64678.1 (346 aa, - strand): cytochrome d ubiquinol oxidase subunit II
AEG64679.1 (482 aa, - strand): cytochrome bd-I oxidase subunit I
AEG64680.1 (446 aa, - strand): NADH dehydrogenase. predicted role: biosynthetic, additional; domains Pyr_redox_2, DAO
AEG64681.1 (280 aa, - strand): 2-deoxy-D-gluconate 3-dehydrogenase. predicted role: biosynthetic, additional; domain order PKS_KR
AEG64682.1 (305 aa, - strand): LysR-type transcriptional regulator. predicted role: regulatory
AEG64683.1 (219 aa, + strand): HAD superfamily (subfamily IIIB) phosphatase
AEG64684.1 (278 aa, + strand): regulatory protein A
AEG64685.1 (364 aa, + strand): Daunorubicin resistance ABC transporter ATPase subunit. predicted role: transport
dabA (AEG64686.1; 358 aa, + strand): diaminobutyric acid synthase A. predicted role: biosynthetic, additional; domains PALP
dabB (AEG64687.1; 472 aa, + strand): diaminobutyric acid synthase B. predicted role: biosynthetic, additional
dabC (AEG64688.1; 424 aa, + strand): diaminobutyric acid synthase C. predicted role: biosynthetic, additional; domains ATP-grasp_3, ATP-grasp, Dala_Dala_lig_C
lpmA (AEG64689.1; 942 aa, + strand): LpmA. predicted role: biosynthetic; domain order AMP-binding - PCP
AEF16019.1 (315 aa, - strand): regulatory protein B. predicted role: biosynthetic, additional; domain order TauD
AEF16020.1 (280 aa, - strand): ABC transporter protein. predicted role: transport
AEF16021.1 (607 aa, + strand): acyl-CoA synthase. predicted role: biosynthetic, additional; domain order CAL_domain
AEG64690.1 (579 aa, + strand): acyl-CoA dehydrogenase. predicted role: biosynthetic, additional; domains Acyl-CoA_dh_M, Acyl-CoA_dh_1
AEF16023.1 (268 aa, + strand): hypothetical protein
AEF16024.1 (93 aa, + strand): acyl carrier protein. predicted role: biosynthetic, additional; domain order ACP
lpmB (AEG64696.1; 3187 aa, + strand): LpmB. predicted role: biosynthetic; domain order Condensation_Starter - AMP-binding - PCP - Condensation_LCL - PCP - Condensation_LCL - AMP-binding - PCP - Epimerization - TIGR01720
lpmC (AEG64697.1; 6771 aa, + strand): LpmC. predicted role: biosynthetic; domain order Condensation_DCL - AMP-binding - PCP - Condensation_LCL - AMP-binding - PCP - Condensation_LCL - AMP-binding - PCP - Condensation_LCL - AMP-binding - PCP - Condensation_LCL - AMP-binding - PCP - Condensation_LCL - AMP-binding - PCP - Epimerization - TIGR01720
lpmD (AEG64698.1; 2405 aa, + strand): LpmD. predicted role: biosynthetic; domain order NRPS-COM_Nterm - Cglyc - AMP-binding - PCP - Condensation_LCL - AMP-binding - PCP - Thioesterase
AEG64691.1 (74 aa, + strand): MbtH-like protein. predicted role: biosynthetic, additional
AEF16028.1 (268 aa, + strand): LipE-like protein. predicted role: biosynthetic, additional; domains PF00561, Abhydrolase_6
AEF16029.1 (773 aa, - strand): putative drug exporter. predicted role: biosynthetic, additional
AEF16030.1 (342 aa, + strand): lysine cyclodeaminase. predicted role: biosynthetic, additional
AEF16031.1 (214 aa, - strand): regulatory protein C. predicted role: regulatory
AEF16032.1 (428 aa, - strand): regulatory protein D. predicted role: regulatory
AEF16033.1 (267 aa, - strand): hypothetical protein. predicted role: other
AEF16034.1 (584 aa, - strand): VanW family protein
AEF16035.1 (373 aa, - strand): integral membrane protein
AEF16036.1 (501 aa, - strand): integral membrane protein
AEF16037.1 (179 aa, - strand): integral membrane protein
AEF16038.1 (318 aa, - strand): hypothetical protein
AEG64692.1 (553 aa, + strand): two component system histidine kinase
AEG64693.1 (227 aa, + strand): two component system response regulator. predicted role: regulatory
AEG64694.1 (344 aa, + strand): hypothetical protein
AEG64695.1 (225 aa, + strand): response regulator. predicted role: regulatory

Assembly line
Modules named Unk have no recorded position, so they may be out of order or listed twice.
Module Unk01 on lpmA (NRPS type1): adenylation selecting aspartic acid [Structure-based inference; Sequence-based prediction]
Module Unk02 on lpmB (NRPS type1): adenylation selecting 2,3-diaminopropionic acid [Structure-based inference [PMID 21640802]]
Module Unk03 on lpmB (NRPS type1): adenylation selecting pipecolic acid [Structure-based inference; Sequence-based prediction]
Module Unk04 on lpmC (NRPS type1): adenylation selecting glycine [Structure-based inference; Sequence-based prediction]
Module Unk05 on lpmC (NRPS type1): adenylation selecting aspartic acid [Structure-based inference; Sequence-based prediction]
Module Unk06 on lpmC (NRPS type1): adenylation selecting glycine [Structure-based inference; Sequence-based prediction]
Module Unk07 on lpmC (NRPS type1): adenylation selecting aspartic acid [Structure-based inference; Sequence-based prediction]
Module Unk08 on lpmC (NRPS type1): adenylation selecting glycine [Structure-based inference; Sequence-based prediction]
Module Unk09 on lpmC (NRPS type1): adenylation selecting allo-threonine, threonine [Structure-based inference; Sequence-based prediction]
Module Unk10 on lpmD (NRPS type1): adenylation selecting isoleucine [Structure-based inference; Sequence-based prediction]
Module Unk11 on lpmD (NRPS type1): adenylation selecting proline [Structure-based inference; Sequence-based prediction]

References: PMID 21640802

This cluster makes glycinocin A (MIBiG BGC0000379).

Compounds
glycinocin A: C57H90N12O19, 1246.6445 Da; SMILES CCC(C)[C@@H]1NC(=O)[C@H](NC(=O)CNC(=O)[C@H](CC(O)=O)NC(=O)CNC(=O)[C@H](CC(O)=O)NC(=O)CNC(=O)C2CCCCN2C(=O)[C@H](CNC(=O)[C@@H]2CCCN2C1=O)NC(=O)[C@H](CC(O)=O)NC(=O)\C=C\CCCCCCCCCC(C)C)C(C)O; bioactivity: antibacterial; database ids npatlas:NPA01403